3-(3-hydroxy-phenyl)propionate/3-hydroxycinnamic acid hydroxylase (mhpA, UniProt P77397)

Organism: Escherichia coli K-12
EC: 1.14.13.127

Reactions catalysed
Hydrogen Ion + NADH + Oxygen + 3-(3-Hydroxyphenyl)propanoic acid => 3-(2,3-dihydroxyphenyl)propanoate + Water + NAD

Function
Involved in 3-(3-hydroxyphenyl)propionate hydroxylase activity. Catalyzes the insertion of one atom of molecular oxygen into position 2 of the phenyl ring of 3-(3- hydroxyphenyl)propionate (3-HPP) and hydroxycinnamic acid (3HCI).